EC 3.5.99.6: glucosamine-6-phosphate deaminase (BRENDA) (part 1 of 3)
Reaction: alpha-D-glucosamine 6-phosphate + H2O = D-fructose 6-phosphate + NH3
Class: Hydrolases > Acting on carbon-nitrogen bonds, other than peptide bonds > In other compounds
Synonyms: 2-amino-2-deoxy-D-glucose-6-phosphate aminohydrolase (ketol-isomerizing), 2-amino-2-deoxy-D-glucose-6-phosphate ketol isomerase (deaminating), 5.3.1.10, aminodeoxyglucosephosphate isomerase, EC 5.3.1.10, GlcN-6-P isomerase, GlcN6P deaminase, GlmD, glucosamine 6-phosphate deaminase, glucosamine 6-phosphate isomerase, glucosamine phosphate deaminase, glucosamine-6-phosphate deaminase, glucosamine-6-phosphate isomerase, glucosamine-6P deaminase, glucosamine-P isomerase, glucosaminephosphate isomerase, gnd, GNPDA, isomerase, glucosamine phosphate, More, NAG1, NagB, oscillin, phoshoglucosamine isomerase, phosphoglucosaminisomerase, SMU.636 protein
BRENDA pathways: metabolism of amino sugars and derivatives
KEGG pathways: Amino sugar and nucleotide sugar metabolism
MetaCyc pathways: N-acetylglucosamine degradation I; UDP-N-acetyl-D-galactosamine biosynthesis II; chitin degradation I (archaea); chitin derivatives degradation

Protein in Escherichia coli: studied in [Comb 1958, Withe 1975, Midelfort 1977, Calcagno 1984, Altamirano 1987, Oliva 1995, Altamirano 1993, Altamirano 1995, Altamirano 1990, Horjales 1992, Montero-Moran 1998, Bustos-Jaimes 2001, Bustos-Jaimes 2002, Alvarez-Anorve 2009]; nagB (P0A759) [Lara-Gonzalez 2000, Montero-Moran 2001, Rudino-Pinera 2002, Lucumi-Moreno 2005, Bustos-Jaimes 2005, Sosa-Peinado 2005, Zonszein 2014, Alvarez-Anorve 2016, Rodionova 2018]
Reaction and mechanism in Escherichia coli: alpha-D-glucosamine 6-phosphate + H2O = D-fructose 6-phosphate + NH3 (reaction mechanism involves a ring-opening step, followed by an enolization step that proceeds through a cis-enolamine and its tautomeric imine as reaction intermediates) [Midelfort 1977]; alpha-D-glucosamine 6-phosphate + H2O = D-fructose 6-phosphate + NH3 (the mechanism comprises steps to open the pyranose ring of the substrate and a sequence of general base-catalyzed reactions to bring about isomerization and deamination, with Asp72 playing a key role as a proton exchanger) [Oliva 1995]; alpha-D-glucosamine 6-phosphate + H2O = D-fructose 6-phosphate + NH3 (His143 has many functional roles in the active site of enzyme) [Montero-Moran 2001]; alpha-D-glucosamine 6-phosphate + H2O = D-fructose 6-phosphate + NH3 (thermodynamic study, the allosteric behavior of enzyme can be described by the Monod-Wyman-Changeux model) [Bustos-Jaimes 2001]; alpha-D-glucosamine 6-phosphate + H2O = D-fructose 6-phosphate + NH3 (residue R172 has a specific role in binding the substrate to the enzyme in the T state) [Lucumi-Moreno 2005]; alpha-D-glucosamine 6-phosphate + H2O = D-fructose 6-phosphate + NH3 (enzyme-activator and enzyme-inhibitor complex have strucutral differences that also differ from ternary complex enzyme-activator-inhibitor. The occupation of the active site generates structural perturbations which extend to the other subunits, resulting in predominance of the R over the T forms in the population of deaminase hexamers) [Bustos-Jaimes 2005]
Natural substrates and products in Escherichia coli: the enzyme has a remarkable role as the only allosteric enzyme in the amino-sugar catabolic route [Rudino-Pinera 2002]; alpha-D-glucosamine 6-phosphate + H2O -> D-fructose 6-phosphate + NH3 [Zonszein 2014, Alvarez-Anorve 2016, Rodionova 2018]; protein-protein interactions of HPr-NagB, U-PII-NagB, and NanE-NagB activate NagB by increasing the affinity of the enzyme for its substrate, GlcN-6P, and/or increasing the Vmax. NagB, glucosamine 6-phosphate deaminase. Protein-protein interactome for NagB, NagB interacts with numerous proteins in the Escherichia coli cell, overview [Rodionova 2018]
Substrates and products in Escherichia coli: D-glucosamine 6-phosphate + H2O <=> D-fructose 6-phosphate + NH3 (specific for) [Comb 1958]; D-glucosamine 6-phosphate + H2O <=> D-fructose 6-phosphate + NH3 [Withe 1975, Calcagno 1984, Montero-Moran 2001]; D-glucosamine 6-phosphate + H2O -> D-fructose 6-phosphate + NH3 (active towards alpha-anomer, inactive towards the beta-anomer. Strong affinity for the open-chain form of glucosamine 6-phosphate) [Midelfort 1977]; D-glucosamine 6-phosphate + H2O -> D-fructose 6-phosphate + NH3 [Altamirano 1987, Oliva 1995, Altamirano 1993, Altamirano 1995, Altamirano 1990, Horjales 1992, Montero-Moran 1998, Lara-Gonzalez 2000, Rudino-Pinera 2002, Bustos-Jaimes 2001, Bustos-Jaimes 2002, Lucumi-Moreno 2005, Bustos-Jaimes 2005, Sosa-Peinado 2005, Alvarez-Anorve 2009]
Activators (+) in Escherichia coli: N-acetylglucosamine 6-phosphate (activates) [Comb 1958, Withe 1975]; N-acetylglucosamine 6-phosphate (increases reaction velocity when D-glucosamine 6-phosphate is present at levels below that required for saturation) [Comb 1958]; N-acetylglucosamine 6-phosphate [Calcagno 1984, Montero-Moran 1998, Lara-Gonzalez 2000, Rudino-Pinera 2002, Bustos-Jaimes 2001]; enzyme contains 5 half-cystines per monomer, the sulfhydryls are not essential for catalysis or allosteric behavior of the enzyme [Altamirano 1987]; each subunit has for Cys residues located at positions 118, 219, 228 and 239, Cys118 and Cys239 form a pair of vicinal thiols [Altamirano 1993]; N-acetylglucosamine-6-phosphate (allosteric activator of NagB) [Alvarez-Anorve 2009]; GlcNAc6P (enzyme NagB is allosterically activated by GlcNAc6P) [Alvarez-Anorve 2016]; NanE, GlcNAc-6P epimerase, and the uridylylated PII protein allosterically activate NagB by direct protein-protein interactions, overview. Uridylylated PII (but not underivatized PII) activates NagB about 10fold at low concentrations of substrate, whereas NanE increases NagB activity about 2fold. NanE activates NagB in the absence or presence of GlcNAc-6P, but histidine-phosphorylatable phosphocarrier protein (HPr) and U-PII activation requires the presence of GlcNAc-6P. NanE-dependent activation of NagB is not dependent on GlcNAc-6P. Activation of NagB by HPr and uridylylated PII, as well as by NanE and HPr (but not by NanE and U-PII), is synergistic, and the modeling, which suggests specific residues involved in complex formation, provides possible explanations. The uridylylated PII protein (U-PII) is generated by posttranslational modification under nitrogen-limiting conditions involving the glutamine/2-oxoglutarate ratio-sensing uridylyltransferase/uridylyl-removing enzyme GlnD. PII (GlnB)-dependent activation of NagB depends on the uridylylation state of GlnB, kinetics for NagB in the presence of PII at different stages of PII modification involving uridylylation by GlnD, overview. The effect is greater at pH 7.5 than at pH 8 due to the allosteric behavior of the Ser-1 mutant NagB, resulting from an increased Hill coefficient, also noticed for the wild-type NagB. Modeling of HPr/U-PII and of HPr/NanE binding to NagB. The PII protein is known to be a regulator of both the activity and the synthesis of glutamine synthetase (GlnA) in enteric bacteria, and of nitrogen metabolism in many other bacteria, archaea, and eukaryotes, in response to the availability of nitrogen sources [Rodionova 2018]
Inhibitors (-) in Escherichia coli: 2-deoxy-2-amino-D-glucitol 6-phosphate [Midelfort 1977, Montero-Moran 2001, Bustos-Jaimes 2002, Bustos-Jaimes 2005, Sosa-Peinado 2005]; 5,5'-dithiobis(2-nitrobenzoate) [Altamirano 1987]; Zn2+ (tightly bound and slow partial inhibitor) [Altamirano 1990]; 2,5-anhydro mannitol 6-phosphate [Montero-Moran 2001]; D-fructose 6-phosphate [Montero-Moran 2001]; D-fructose oxime 6-phosphate [Montero-Moran 2001]; diethyl dicarbonate (complete inactivation, 2-deoxy-2-amino-D-glucitol 6-phosphate protects) [Montero-Moran 2001]; not: alpha and beta O-methyl glycoside of D-fructose 6-phosphate [Montero-Moran 2001]
Ki in Escherichia coli: 0.002 mM for 2-deoxy-2-amino-D-glucitol 6-phosphate (pH 7.8, 25°C, substrate : D-glucosamine-6-phosphate) [Midelfort 1977]; 0.002 mM for 2-deoxy-2-amino-D-glucitol 6-phosphate (pH 7.8, 25°C) [Montero-Moran 2001]; 1.3 mM for D-fructose oxime 6-phosphate (pH 7.7, 30°C) [Montero-Moran 2001]; 13.4 mM for 2,5-anhydro mannitol 6-phosphate (pH 7.7, 30°C) [Montero-Moran 2001]; 0.00223 mM for 2-deoxy-2-amino-D-glucitol 6-phosphate (wild-type, pH 7.5, 30°C) [Sosa-Peinado 2005]; 0.0035 mM for 2-deoxy-2-amino-D-glucitol 6-phosphate (wild-type, modified with bimane at C206, pH 7.5, 30°C) [Sosa-Peinado 2005]; 0.0036 mM for 2-deoxy-2-amino-D-glucitol 6-phosphate (wild-type, modified with bimane at C164, pH 7.5, 30°C) [Sosa-Peinado 2005]; 0.0038 mM for 2-deoxy-2-amino-D-glucitol 6-phosphate (wild-type, modified with dansyl-aminoethyl moiety at C206, pH 7.5, 30°C) [Sosa-Peinado 2005]; 0.0041 mM for 2-deoxy-2-amino-D-glucitol 6-phosphate (wild-type, modified with dansyl-aminoethyl moiety at C164, pH 7.5, 30°C) [Sosa-Peinado 2005]; 0.0043 mM for 2-deoxy-2-amino-D-glucitol 6-phosphate (mutant C118S/C228S/C239S, pH 7.5, 30°C) [Sosa-Peinado 2005]
KM in Escherichia coli: 1.2 mM for D-glucosamine 6-phosphate (pH 7.8, 37°C, activated by N-acetylglucosamine 6-phosphate) [Comb 1958]; 7.1 mM for D-glucosamine 6-phosphate (pH 7.8, 37°C) [Comb 1958]; 9 mM for D-glucosamine 6-phosphate (pH 7.5, 37°C) [Withe 1975]; 0.4 mM for D-glucosamine 6-phosphate (pH 7.8, 25°C) [Midelfort 1977]; 1.7 mM for D-fructose 6-phosphate (pH 7.7, 30°C, in presence of 0.5 mM N-acetylglucosamine 6-phosphate) [Calcagno 1984]; 2.2 mM for D-glucosamine 6-phosphate (in presence of 0.2 mM N-acetylglucosamine 6-phosphate) [Calcagno 1984]; 31.4 mM for NH4+ (pH 7.7, 30°C, in presence of 0.25 mM N-acetylglucosamine 6-phosphate) [Calcagno 1984]; 35.4 mM for NH4+ (pH 7.7, 30°C, without activator) [Calcagno 1984]; 0.67 mM for D-glucosamine 6-phosphate (pH 8.0, 30°C, mutant enzyme Tyr121Trp) [Altamirano 1995]; 2.01 mM for D-glucosamine 6-phosphate (pH 8.0, 30°C, wild-type enzyme) [Altamirano 1995]; 2.6 mM for D-glucosamine 6-phosphate (pH 8.0, 30°C, mutant enzyme Tyr121Thr) [Altamirano 1995]; comparison of KM of unmodified and N-terminal modified enzyme [Lara-Gonzalez 2000]; comparison of KM of mutant H143Q and wild-type enzyme for the forward and backward reactions in absence and presence of activators [Montero-Moran 2001]; 0.55 mM for D-glucosamine 6-phosphate (pH 7.5, 30°C, wild-type enzyme, in presence of N-acetylglucosamine 6-phosphate) [Bustos-Jaimes 2002]; 3.43 mM for D-glucosamine 6-phosphate (pH 7.5, 30°C, mutant F174A, in presence of N-acetylglucosamine 6-phosphate) [Bustos-Jaimes 2002]; 0.33 mM for D-glucosamine 6-phosphate (mutant R172A/K208E, Michaelis-Hill equation) [Lucumi-Moreno 2005]; 0.55 mM for D-glucosamine 6-phosphate (wild-type, Michaelis-Hill equation) [Lucumi-Moreno 2005]; 0.61 mM for D-glucosamine 6-phosphate (mutant K208E, Michaelis-Hill equation) [Lucumi-Moreno 2005]; 0.69 mM for D-glucosamine 6-phosphate (mutant K208V, Michaelis-Hill equation) [Lucumi-Moreno 2005]; 1.67 mM for D-glucosamine 6-phosphate (mutant R172A, Michaelis-Hill equation) [Lucumi-Moreno 2005]; 0.26 mM for D-glucosamine 6-phosphate (mutant W15Y/W224Y/Y254W, pH 7.5, S0.5-value 0.5 mM) [Bustos-Jaimes 2005]; 0.49 mM for D-glucosamine 6-phosphate (mutant W15Y/F174W/W224Y, pH 7.5, S0.5-value 3.4 mM) [Bustos-Jaimes 2005]; 0.5 mM for D-glucosamine 6-phosphate (mutant W224Y, pH 7.5, S0.5-value 4.8 mM) [Bustos-Jaimes 2005]; 0.55 mM for D-glucosamine 6-phosphate (wild-type, pH 7.5, S0.5-value 5.5 mM) [Bustos-Jaimes 2005]; 0.62 mM for D-glucosamine 6-phosphate (mutant W15Y, pH 7.5, S0.5-value 5.8 mM) [Bustos-Jaimes 2005]
KM in Escherichia coli: 0.65 mM for D-glucosamine 6-phosphate (mutant W15Y/W224Y, pH 7.5, S0.5-value 5.0 mM) [Bustos-Jaimes 2005]; 0.46 mM for D-glucosamine 6-phosphate (mutant C118S/C228S/C239S, pH 7.5, 30°C) [Sosa-Peinado 2005]; 0.49 mM for D-glucosamine 6-phosphate (wild-type, modified with dansyl-aminoethyl moiety at C206, pH 7.5, 30°C) [Sosa-Peinado 2005]; 0.5 mM for D-glucosamine 6-phosphate (wild-type, pH 7.5, 30°C) [Sosa-Peinado 2005]; 0.51 mM for D-glucosamine 6-phosphate (wild-type, modified with dansyl-aminoethyl moiety at C164, pH 7.5, 30°C) [Sosa-Peinado 2005]; 0.52 mM for D-glucosamine 6-phosphate (wild-type, modified with bimane at C164, pH 7.5, 30°C) [Sosa-Peinado 2005]; 0.52 mM for D-glucosamine 6-phosphate (wild-type, modified with bimane at C206, pH 7.5, 30°C) [Sosa-Peinado 2005]; 4.6 mM for D-glucosamine 6-phosphate (wild-type, modified with bimane at C206, pH 7.5, 30°C, calculated from Hill-equation in absence of allosteric activator) [Sosa-Peinado 2005]; 5.1 mM for D-glucosamine 6-phosphate (mutant C118S/C228S/C239S, pH 7.5, 30°C, calculated from Hill-equation in absence of allosteric activator) [Sosa-Peinado 2005]; 5.1 mM for D-glucosamine 6-phosphate (wild-type, modified with bimane at C164, pH 7.5, 30°C, calculated from Hill-equation in absence of allosteric activator) [Sosa-Peinado 2005]; 5.1 mM for D-glucosamine 6-phosphate (wild-type, modified with dansyl-aminoethyl moiety at C206, pH 7.5, 30°C, calculated from Hill-equation in absence of allosteric activator) [Sosa-Peinado 2005]; 5.2 mM for D-glucosamine 6-phosphate (wild-type, modified with dansyl-aminoethyl moiety at C164, pH 7.5, 30°C, calculated from Hill-equation in absence of allosteric activator) [Sosa-Peinado 2005]; 5.2 mM for D-glucosamine 6-phosphate (wild-type, pH 7.5, 30°C, calculated from Hill-equation in absence of allosteric activator) [Sosa-Peinado 2005]; 0.85 mM for alpha-D-glucosamine 6-phosphate (recombinant enzyme, pH 7.4, 37°C) [Alvarez-Anorve 2016]; steady-state kinetics of NagB in presence or absence of activators, overview [Rodionova 2018]; 1.9 mM for alpha-D-glucosamine 6-phosphate (pH 6.8, 30°C, 0.2 mM GlcNAc-6P, enzyme in absence of NanE) [Rodionova 2018]; 2 mM for alpha-D-glucosamine 6-phosphate (pH 6.8, 30°C, 0.2 mM GlcNAc-6P, enzyme in presence of NanE) [Rodionova 2018]; 2.3 mM for alpha-D-glucosamine 6-phosphate (pH 8.1, 30°C, 0.4 mM GlcNAc-6P, enzyme in presence of PII protein) [Rodionova 2018]; 2.9 mM for alpha-D-glucosamine 6-phosphate (pH 8.1, 30°C, 0.4 mM GlcNAc-6P, enzyme in absence of PII protein) [Rodionova 2018]
KM in Escherichia coli: 3.6 mM for alpha-D-glucosamine 6-phosphate (pH 8.1, 30°C, 0.4 mM GlcNAc-6P, enzyme in presence of uridylylated PII protein) [Rodionova 2018]
kcat in Escherichia coli: 455 s-1 for D-fructose 6-phosphate (pH 7.7, 30°C) [Calcagno 1984]; 1800 s-1 for D-glucosamine 6-phosphate (pH 7.7, 30°C) [Calcagno 1984]; 11.4 s-1 for D-glucosamine 6-phosphate (pH 7.7, 30°C, mutant enzyme Y254F) [Montero-Moran 1998]; 75 s-1 for D-glucosamine 6-phosphate (pH 7.7, 30°C, mutant enzyme Y254F in presence of N-acetylglucosamine 6-phosphate) [Montero-Moran 1998]; 218 s-1 for D-glucosamine 6-phosphate (pH 7.7, 30°C, mutant enzyme Y254T) [Montero-Moran 1998]; 248 s-1 for D-glucosamine 6-phosphate (pH 7.7, 30°C, mutant enzyme Y254T in presence of N-acetylglucosamine 6-phosphate) [Montero-Moran 1998]; 292 s-1 for D-glucosamine 6-phosphate (pH 7.7, 30°C, wild-type enzyme) [Montero-Moran 1998]; 320 s-1 for D-glucosamine 6-phosphate (pH 7.7, 30°C, wild-type enzyme in presence of N-acetylglucosamine 6-phosphate) [Montero-Moran 1998]; comparison of kcat of unmodified and N-terminal modified enzyme [Lara-Gonzalez 2000]; comparison of kcat of mutant H143Q and wild-type enzyme for the forward and backward reactions in absence and presence of activators [Montero-Moran 2001]; 0.044 s-1 for D-glucosamine 6-phosphate (mutant K208E, Michaelis-Hill equation, presence of saturating concentration of allosteric activator N-acetylglucose-6-phosphate) [Lucumi-Moreno 2005]; 6.1 s-1 for D-glucosamine 6-phosphate (mutant R172A/K208E, Michaelis-Hill equation, presence of saturating concentration of allosteric activator N-acetylglucose-6-phosphate) [Lucumi-Moreno 2005]; 7.8 s-1 for D-glucosamine 6-phosphate (mutant K208V, Michaelis-Hill equation, presence of saturating concentration of allosteric activator N-acetylglucose-6-phosphate) [Lucumi-Moreno 2005]; 11.8 s-1 for D-glucosamine 6-phosphate (mutant R172A, Michaelis-Hill equation, presence of saturating concentration of allosteric activator N-acetylglucose-6-phosphate) [Lucumi-Moreno 2005]; 160 s-1 for D-glucosamine 6-phosphate (wild-type, Michaelis-Hill equation, presence of saturating concentration of allosteric activator N-acetylglucose-6-phosphate) [Lucumi-Moreno 2005]; 26.7 s-1 for D-glucosamine 6-phosphate (mutant W15Y/W224Y/Y254W, pH 7.5) [Bustos-Jaimes 2005]; 80 s-1 for D-glucosamine 6-phosphate (mutant W15Y/F174W/W224Y, pH 7.5) [Bustos-Jaimes 2005]; 134 s-1 for D-glucosamine 6-phosphate (mutant W15Y, pH 7.5) [Bustos-Jaimes 2005]; 138 s-1 for D-glucosamine 6-phosphate (mutant W224Y, pH 7.5) [Bustos-Jaimes 2005]; 144 s-1 for D-glucosamine 6-phosphate (mutant W15Y/W224Y, pH 7.5) [Bustos-Jaimes 2005]
kcat in Escherichia coli: 158 s-1 for D-glucosamine 6-phosphate (wild-type, pH 7.5) [Bustos-Jaimes 2005]; 2 s-1 for D-glucosamine 6-phosphate (wild-type, modified with bimane at C164, pH 7.5, 30°C) [Sosa-Peinado 2005]; 69.5 s-1 for D-glucosamine 6-phosphate (wild-type, modified with bimane at C206, pH 7.5, 30°C) [Sosa-Peinado 2005]; 70.6 s-1 for D-glucosamine 6-phosphate (wild-type, modified with dansyl-aminoethyl moiety at C164, pH 7.5, 30°C) [Sosa-Peinado 2005]; 70.9 s-1 for D-glucosamine 6-phosphate (wild-type, modified with dansyl-aminoethyl moiety at C206, pH 7.5, 30°C) [Sosa-Peinado 2005]; 71.6 s-1 for D-glucosamine 6-phosphate (wild-type, modified with bimane at C164, pH 7.5, 30°C) [Sosa-Peinado 2005]; 96 s-1 for D-glucosamine 6-phosphate (mutant C118S/C228S/C239S, pH 7.5, 30°C) [Sosa-Peinado 2005]; 153 s-1 for D-glucosamine 6-phosphate (wild-type, pH 7.5, 30°C) [Sosa-Peinado 2005]; 107 s-1 for alpha-D-glucosamine 6-phosphate (mutant C118Ser/C228S/C239S/D165C/S206W, at pH 7.8 and 30°C) [Zonszein 2014]; 158 s-1 for alpha-D-glucosamine 6-phosphate (wild type enzyme, at pH 7.8 and 30°C) [Zonszein 2014]; 220 s-1 for alpha-D-glucosamine 6-phosphate (recombinant enzyme, pH 7.4, 37°C) [Alvarez-Anorve 2016]
kcat/KM in Escherichia coli: 258.8 mM-1 s-1 for alpha-D-glucosamine 6-phosphate (recombinant enzyme, pH 7.4, 37°C) [Alvarez-Anorve 2016]
Specific activity in Escherichia coli: 158 µmol/min/mg [Comb 1958]; 27.6 µmol/min/mg [Withe 1975]; 606.8 µmol/min/mg [Calcagno 1984]
Function in Escherichia coli: metabolism (controlling the biosynthetic and degradative pathways of amino sugar metabolism is important in all organisms to avoid loss of nitrogen and energy via a futile cycle of synthesis and breakdown. The enzyme glucosamine-6P deaminase (NagB) is central to this control, and N-acetylglucosamine-6P is the key signaling molecule regulating amino sugar utilization in Escherichia coli) [Alvarez-Anorve 2016]; physiological function (the enzyme glucosamine-6P deaminase (NagB) is required for growth on both GlcN and GlcNAc. It is an allosteric enzyme in Escherichia coli, displaying sigmoid kinetics with respect to its substrate, GlcN6P, and is allosterically activated by GlcNAc6P. The high concentration of GlcN6P, accompanied by the small increase in GlcNAc6P, drives Escherichia coli NagB (NagBEc) into its high activity state, as observed during growth on GlcN) [Alvarez-Anorve 2016]; metabolism (NanE, GlcNAc-6P epimerase, and the uridylylated PII protein allosterically activate NagB by direct protein-protein interactions. NanE is essential for N-acetylneuraminic acid (NANA) and N-acetylmannosamine (ManNAc) utilization, and the PII protein is known to be a central metabolic nitrogen regulator. Regulatory links between carbon and nitrogen metabolism are important for adaptation of metabolism to different growth conditions. Regulatory interdependence between different metabolic pathways) [Rodionova 2018]; physiological function (NagB, a glucosamine 6-phosphate deaminase in Escherichia coli, is essential for amino sugar utilization and is known to be allosterically regulated by N-acetylglucosamine 6-phosphate (GlcNAc-6P) and the histidine-phosphorylatable phosphocarrier protein, HPr. Specific physiological functions for the regulation of NagB by its three protein activators) [Rodionova 2018]
Post-translational modification in Escherichia coli: side-chain modification (enzyme is chemically transaminated, modifying its N-terminal methionine residue to a 2-oxo-4-(methylthio)butyryl group, the transamination markedly reduces the affinity of the enzyme for its allosteric activator N-acetylglucosamine 6-phosphate, in contrast with the unmodified enzyme, which behaves as a typical allosteric K-enzyme, the modified enzyme becomes a mixed K-V allosteric protein, borohydride reduction to obtain the corresponding enzyme with a terminal hydroxy group, this enzyme shows significant recovery of the catalytic catalytic activity and its allosteric activation pattern, becomes similar to that found for the unmodified enzyme) [Lara-Gonzalez 2000]; side-chain modification (the modification by diethyl dicarbonate results in complete inactivation of enzyme) [Lara-Gonzalez 2000]
Variants in Escherichia coli: C219S (the kinetic and allosteric properties of the mutant enzyme in which Ser replaces Cys219 or Cys228 are the same as those described for the wild-type enzyme. The same result is obtained with the double mutation) [Altamirano 1993]; C228S (the kinetic and allosteric properties of the mutant enzyme in which Ser replaces Cys219 or Cys228 are the same as those described for the wild-type enzyme. The same result is obtained with the double mutation) [Altamirano 1995]; Y121T (while the wild-type enzyme behaves as a classical allosteric K-system which can be described by the allosteric concerted model, the mutant forms Y121T and Y121W present an asymmetric behaviour towards the allosteric activator, which can be described as two distinct half-of-the-sites allosteric activation steps occuring with different affinities for the N-acetyl-D-glucosamine 6-phosphate) [Altamirano 1995]; Y121W (while the wild-type enzyme behaves as a classical allosteric K-system which can be described by the allosteric concerted model, the mutant forms Y121T and Y121W present an asymmetric behaviour towards the allosteric activator, which can be described as two distinct half-of-the-sites allosteric activation steps occuring with different affinities for the N-acetyl-D-glucosamine 6-phosphate) [Altamirano 1995]; Y254F (the mutant is less active than wild-type enzyme, the replacement causes an uncoupling of the homotropic and heterotrophic effects) [Montero-Moran 1998]; Y254T (the mutation results in pure K-system with a similar catalytic activity to that of the wild-type enzyme, mutant displays kcat values similar to the wild-type enzyme) [Montero-Moran 1998]; D141N (the mutation modifies the kcat versus pH profile of the enzyme) [Montero-Moran 2001]; D141N/E148Q (mutation modifies the kcat versus pH profile of the enzyme) [Montero-Moran 2001]; E148Q (the mutation modifies the kcat versus pH profile of the enzyme) [Montero-Moran 2001]; H143Q (drastically impairs the activity of the enzyme in the forward but not in the backward direction of the reaction) [Montero-Moran 2001]; F174A (the mutation effectively weakens the interaction between the active-site lid and the rest of the enzyme molecule, the mutant is essentially inactive in the absence of its allosteric activator) [Bustos-Jaimes 2002]; K208E (entirely inactive in absence of allosteric activator N-acetylglucose-6-phosphate) [Lucumi-Moreno 2005]; K208V (homotropic cooperativity, Hill-coefficient 1.7, 2fold increase in dissociation constant for allosteric activator N-acetylglucose-6-phosphate compared to wild-type) [Lucumi-Moreno 2005]
Variants in Escherichia coli: R172A (inactive in absence of allosteric activator N-acetylglucose-6-phosphate, at high activator levels, cooperativity diminishes and substrate inhibition becomes significant) [Lucumi-Moreno 2005]; R172A/K208E (inactive in absence of allosteric activator N-acetylglucose-6-phosphate, at high activator levels, cooperativity diminishes and substrate inhibition becomes significant) [Lucumi-Moreno 2005]; W15Y (mutant containing a single Trp residue at W224) [Bustos-Jaimes 2005]; W15Y/F174W/W224Y (mutant containing a single, new Trp-residue at F174W) [Bustos-Jaimes 2005]; W15Y/W224Y (mutant without Trp residues) [Bustos-Jaimes 2005]; W15Y/W224Y/Y254W (mutant containing a single, new Trp-residue at Y254W) [Bustos-Jaimes 2005]; W224Y (mutant containing a single Trp residue at W15) [Bustos-Jaimes 2005]; C118S/C228S/C239S (decrease in kcat-value, no modification of allosteric activation) [Sosa-Peinado 2005]; F174A (the mutant requires higher concentrations of N-acetylglucosamine-6-phosphate for activity in vitro. The mutant strain grows better on glucosamine in the presence of N-acetylglucosamine-6-phosphate) [Alvarez-Anorve 2009]; C118Ser/C228S/C239S/D165C/S206W (the mutant shows reduced turnover number compared to the wild type enzyme) [Zonszein 2014]; construction of bacterial strains LAA199 (nagBEc+) and LAA195 (nagBBs+). The gene for the Escherichia coli allosteric NagBEc enzyme is replaced with that of the nonallosteric Bacillus subtilis homologue NagBBs. No effects on growth rates or competitive fitness on glucose or the amino sugars are detected, nor is any effect on the concentrations of central metabolites detected, thus demonstrating the robustness of amino sugar metabolism and leaving open the question of the role of allostery in the regulation of NagB. Deletion of the nagB gene had no strong effect on the amino sugar pools [Alvarez-Anorve 2016]
Subunits in Escherichia coli: x * 28000-30000, SDS-PAGE [Midelfort 1977]; hexamer (6 * 29700, SDS-PAGE) [Calcagno 1984]; hexamer (6 * 29700, enzyme is a trimer of disulphide-linked dimers, three interchain disulfide bonds in the enzyme molecule are formed between Cys residues at position 219, SDS-PAGE) [Altamirano 1993]; hexamer (enzyme is a dimer of trimers) [Montero-Moran 1998]; hexamer [Lara-Gonzalez 2000]
Molecular weight in Escherichia coli: 29700 Da (6 * 29700, SDS-PAGE) [Calcagno 1984]; 185000 Da (gel filtration) [Calcagno 1984]; 190000 Da (pore-gradient gel electrophoresis, density gradient centrifugation) [Calcagno 1984]; 29700 Da (6 * 29700, enzyme is a trimer of disulphide-linked dimers, three interchain disulfide bonds in the enzyme molecule are formed between Cys residues at position 219, SDS-PAGE) [Altamirano 1993]
pH optimum in Escherichia coli: 7.8 [Comb 1958]; 7 [Withe 1975]; 7.4 (assay at) [Alvarez-Anorve 2016]; 7.5-8 [Rodionova 2018]
pH range in Escherichia coli: 6-8.5 (pH 6.0: about 25% of maximal activity, pH 8.5: about 60% of maximal activity) [Comb 1958]; effect of pH on homotropic co-operativity in the native and modified deaminases [Lara-Gonzalez 2000]; pH dependence of the reactivity of the active site histidine to diethyl dicarbonate [Montero-Moran 2001]; 6-9 (the pH dependency of NagB with a standard concentration of GlcNAc-6P, the kcat does not vary between pH 6.0 and pH 9.0. The Hill coefficient changes substantially with an optimum at pH 7.7 (Hill coefficient of 2.6), dropping below pH 7.0 or above pH 8.8. Results obtained at different pH values (pH 8.0, 7.8, 7.5, and 6.8) are in agreement with this statement) [Rodionova 2018]
Temperature optimum in Escherichia coli: 37 °C (assay at) [Alvarez-Anorve 2016]; 30 °C (assay at) [Rodionova 2018]
Temperature range in Escherichia coli: effect of temperature on homotropic co-operativity in the enzyme [Bustos-Jaimes 2001]
Stability in Escherichia coli: labile to freezing and thawing [Comb 1958]
Storage in Escherichia coli: -18°C, little loss of activity after 2-3 months [Comb 1958]; 0-5°C, in liquid N2, little loss of activity after 2-5 months [Midelfort 1977]; -20°C, in 150 mM Tris-HCl buffer, pH 7.25, 50% v/v glycerol, stable up to 6 months [Calcagno 1984]
Crystal structure in Escherichia coli: structure of the enzyme in complexes with its allosteric activator and with a competitive inhibitor [Oliva 1995]; the structure of five complexes of the enzyme in R and T state is described and their kinetic and allosteric implication analysed, the ligand-free enzyme, T-conformer, undergoes an allosteric transition to the free active-site R conformer upon binding of the allosteric activator [Rudino-Pinera 2002]; the crystallographic structure of F174A is determinated [Bustos-Jaimes 2002]
Cloning in Escherichia coli: expressed in Escherichia coli strain LAA20 [Alvarez-Anorve 2009]; gene nagB [Alvarez-Anorve 2016]
Purification in Escherichia coli: wild-type enzyme and two mutants [Montero-Moran 1998]; N-6-aminohexanoyl-glucosamine 6-phosphate agarose column chromatography [Zonszein 2014]
Names used in Escherichia coli: GlcN6P deaminase [Alvarez-Anorve 2009]; glucosamine-6P deaminase [Alvarez-Anorve 2009, Alvarez-Anorve 2016]; NagB [Alvarez-Anorve 2009, Alvarez-Anorve 2016, Rodionova 2018]; GNPDA [Zonszein 2014]; NagBEc [Alvarez-Anorve 2016]

References:
[Comb 1958] Comb, D.G.; Roseman, S. Glucosamine metabolism. IV. Glucosamine-6-phosphate deaminase (1958), J. Biol. Chem., 232, 807-827.
[Withe 1975] Withe, R.J.; Pasternak, Ch.A. N-Acetylglucosamine-6-phosphate deacetylase and glucosamine-6-phosphate deaminase from Escherichia coli (1975), Methods Enzymol., 41B, 497-502.
[Midelfort 1977] Midelfort, C.F.; Rose, I.A. Studies on the mechanism of Escherichia coli glucosamine-6-phosphate isomerase (1977), Biochemistry, 16, 1590-1596.
[Calcagno 1984] Calcagno, M.; Campos, P.J.; Mulliert, G.; Suastegui, J. Purification, molecular and kinetic properties of glucosamine-6-phosphate isomerase (deaminase) from Escherichia coli (1984), Biochim. Biophys. Acta, 787, 165-173.
[Altamirano 1987] Altamirano, M.M.; Mulliert, G.; Calcagno, M. Sulfhydryl groups of glucosamine-6-phosphate isomerase deaminase from Escherichia coli (1987), Arch. Biochem. Biophys., 253, 95-100.
[Oliva 1995] Oliva, G.; Fontes, M.R.; Garratt, R.C.; Altamirano, M.M.; Calcagno, M.L.; Horjales, E. Structure and catalytic mechanism of glucosamine 6-phosphate deaminase from Escherichia coli at 2.1 A resolution (1995), Structure, 3, 1323-1332.
[Altamirano 1993] Altamirano, M.M.; Plumbridge, J.A.; Barba, H.A.; Calcagno, M.L. Glucosamine-6-phosphate deaminase from Escherichia coli has a trimer of dimers structure with three intersubunit disulphides (1993), Biochem. J., 295, 645-648.
[Altamirano 1995] Altamirano, M.M.; Plumbridge, J.A.; Horjales, H.; Calcagno, M.L. Asymmetric allosteric activation of Escherichia coli glucosamine-6-phosphate deaminase produced by replacement of Tyr121 (1995), Biochemistry, 34, 6074-6082.
[Altamirano 1990] Altamirano, M.M.; Calcagno, M. Zinc binding and its trapping by allosteric transition in glucosamine-6-phosphate deaminase from Escherichia coli (1990), Biochim. Biophys. Acta, 1038, 291-294.
[Horjales 1992] Horjales, E.; Altamirano, M.M.; Calcagno, M.L.; Dauter, Z.; Wilson, K.; Garratt, R.C.; Oliva, G. Crystallization and preliminary crystallographic studies of glucosamine-6-phosphate deaminase from Escherichia coli K12 (1992), J. Mol. Biol., 226, 1283-1286.
[Montero-Moran 1998] Montero-Moran, G.M.; Horjales, E.; Calcagno, M.L.; Altamirano, M.M. Tyr254 hydroxyl group acts as a two-way switch mechanism in the coupling of heterotrophic and homotropic effects in Escherichia coli glucosamine-6-phosphate deaminase (1998), Biochemistry, 37, 7844-7849.
[Lara-Gonzalez 2000] Lara-Gonzalez, S.; Dixon, H.B.; Mendoza-Hernandez, G.; Altamirano, M.M.; Calcagno, M.L. On the role of the N-terminal group in the allosteric function of glucosamine-6-phosphate deaminase from Escherichia coli (2000), J. Mol. Biol., 301, 219-227.
[Montero-Moran 2001] Montero-Moran, G.M.; Lara-Gonzalez, S.; Alvarez-Anorve, L.I.; Plumbridge, J.A.; Calcagno, M.L. On the multiple functional roles of the active site histidine in catalysis and allosteric regulation of Escherichia coli glucosamine 6-phosphate deaminase (2001), Biochemistry, 40, 10187-10196.
[Rudino-Pinera 2002] Rudino-Pinera, E.; Morales-Arrieta, S.; Rojas-Trejo, S.P.; Horjales, E. Structural flexibility, an essential component of the allosteric activation in Escherichia coli glucosamine-6-phosphate deaminase (2002), Acta Crystallogr. Sect. D, 58, 10-20.
[Bustos-Jaimes 2001] Bustos-Jaimes, I.; Calcagno, M.L. Allosteric transition and substrate binding are entropy-driven in glucosamine-6-phosphate deaminase from Escherichia coli (2001), Arch. Biochem. Biophys., 394, 156-160.
[Bustos-Jaimes 2002] Bustos-Jaimes, I.; Sosa-Peinado, A.; Rudino-Pinera, E.; Horjales, E.; Calcagno, M.L. On the role of the conformational flexibility of the active-site lid on the allosteric kinetics of glucosamine-6-phosphate deaminase (2002), J. Mol. Biol., 319, 183-189.
[Lucumi-Moreno 2005] Lucumi-Moreno, A.; Calcagno, M.L. On the functional role of Arg172 in substrate binding and allosteric transition in Escherichia coli glucosamine-6-phosphate deaminase (2005), Arch. Biochem. Biophys., 442, 41-48.
[Bustos-Jaimes 2005] Bustos-Jaimes, I.; Ramirez-Costa, M.; De Anda-Aguilar, L.; Hinojosa-Ocana, P.; Calcagno, M.L. Evidence for two different mechanisms triggering the change in quaternary structure of the allosteric enzyme, glucosamine-6-phosphate deaminase (2005), Biochemistry, 44, 1127-1135.
[Sosa-Peinado 2005] Sosa-Peinado, A.; Gonzalez-Andrade, M. Site-directed fluorescence labeling reveals differences on the R-conformer of glucosamine 6-phosphate deaminase of Escherichia coli induced by active or allosteric site ligands at steady state (2005), Biochemistry, 44, 15083-15092.
[Alvarez-Anorve 2009] Alvarez-Anorve, L.I.; Bustos-Jaimes, I.; Calcagno, M.L.; Plumbridge, J. Allosteric regulation of glucosamine-6-phosphate deaminase (NagB) and growth of Escherichia coli on glucosamine (2009), J. Bacteriol., 191, 6401-6407.
[Zonszein 2014] Zonszein, S.; Alvarez-Anorve, L.I.; Vazquez-Nunez, R.J.; Calcagno, M.L. The tertiary origin of the allosteric activation of E. coli glucosamine-6-phosphate deaminase studied by sol-gel nanoencapsulation of its T conformer (2014), PLoS ONE, 9, e96536.
[Alvarez-Anorve 2016] Alvarez-Anorve, L.I.; Gaugue, I.; Link, H.; Marcos-Viquez, J.; Diaz-Jimenez, D.M.; Zonszein, S.; Bustos-Jaimes, I.; Schmitz-Afonso, I.; Calcagno, M.L.; Plumbridge, J. Allosteric activation of Escherichia coli glucosamine-6-phosphate deaminase (NagB) in vivo justified by intracellular amino sugar metabolite concentrations (2016), J. Bacteriol., 198, 1610-1620 .
[Rodionova 2018] Rodionova, I.A.; Goodacre, N.; Babu, M.; Emili, A.; Uetz, P.; Saier, M.H. The nitrogen regulatory PII protein (GlnB) and N-acetylglucosamine 6-phosphate epimerase (NanE) allosterically activate glucosamine 6-phosphate deaminase (NagB) in Escherichia coli (2018), J. Bacteriol., 200, e00691_17 .